Organism: Bacillus licheniformis DSM 13
Source: RegPrecise 3
Regulator type: RNA regulatory element
Size: 13 genes in 4 operons
Method: comparative genomics reconstruction; positions are relative to the first gene's start codon

Regulated operons:
Operon thiC
  Element: AGCATTACTAGGGGT... at -255 (score 81.9)
  thiC (BLi00940): Thiamin biosynthesis protein ThiC
Operon thiT
  Element: ATGACCACAAGGGGA... at -210 (score 63.2)
  thiT (BLi03258): Substrate-specific component ThiT of thiamin ECF transporter
Operon tenA-ykoE-ykoD-ykoC
  Element: GGAAGTCCACTAGGG... at -217 (score 86)
  tenA (BLi04205): 4-amino-5-aminomethyl-2-methylpyrimidine hydrolase TenA
  ykoE (BLi04204): Substrate-specific component YkoE of thiamin-regulated ECF transporter for HydroxyMethylPyrimidine
  ykoD (BLi04203): Duplicated ATPase component YkoD of energizing module of thiamin-regulated ECF transporter for HydroxyMethylPyrimidine
  ykoC (BLi04202): Transmembrane component YkoC of energizing module of thiamin-regulated ECF transporter for HydroxyMethylPyrimidine
Operon tenA-tenI-thiO-thiS-thiG-thiF-thiD
  Element: TTTTCCACTAGGGGA... at -191 (score 83.5)
  tenA (BLi01259): 4-amino-5-aminomethyl-2-methylpyrimidine hydrolase TenA
  tenI (BLi01260): Thiamin-phosphate pyrophosphorylase (EC 2.5.1.3)
  thiO (BLi01261): Glycine oxidase ThiO (EC 1.4.3.19)
  thiS (BLi01262): Sulfur carrier protein ThiS
  thiG (BLi01263): Thiazole synthase ThiG
  thiF (BLi01264): Sulfur carrier protein adenylyltransferase ThiF
  thiD (BLi01265): Phosphomethylpyrimidine kinase (EC 2.7.4.7)

Regulon: TPP regulon
Biological process: Thiamine biosynthesis
Effector: Thiamine pyrophosphate
Regulator family: RF00059
Regulog: TPP - Bacillales
